Organism: Parasynechococcus marenigrum (strain WH8102)

Member: Anhydro-N-acetylmuramic acid kinase, gene anmK (SYNW2170), UniProt Q7U4A1, EC 2.7.1.170
  1,6-anhydro-N-acetyl-beta-muramate + ATP + H2O = N-acetyl-D-muramate 6-phosphate + ADP + H(+) [RHEA:24952]
  Evidence for the pathway: by sequence model

Pathway: 1,6-anhydro-N-acetylmuramate degradation (amino-sugar metabolism) in Parasynechococcus marenigrum (strain WH8102).
